Taf1 (MGI:MGI:1336878)
GO-CAM causal activity model. Organism: Mus musculus.

Annotated activities:
- Taf1 has DNA binding [PMID 18722179]
- Taf1 has promoter-specific chromatin binding; occurs in liver [PMID 22323595]
- Taf1 has protein binding; input Taf7l [PMID 12665565]
Other statements:
- Taf1 (located in pronucleus) [PMID 16822332]
- Taf1 (part of transcription factor TFIID complex) [PMID 14580349]